# TPP regulon

Organism: Pseudoalteromonas haloplanktis TAC125
Source: RegPrecise 3
Regulator type: RNA regulatory element
Size: 6 genes in 1 operons
Method: comparative genomics reconstruction; positions are relative to the first gene's start codon

Regulated operons:
- thiC-thiO-thiS-thiG-thiDE-thiF. Element: AATACTTGTCGGAGT... at -284 (score 72.6). Genes: thiC (PSHAa0480): Thiamin biosynthesis protein ThiC; thiO (PSHAa0481): Glycine oxidase ThiO (EC 1.4.3.19); thiS (PSHAa0482): Sulfur carrier protein ThiS; thiG (PSHAa0483): Thiazole biosynthesis protein ThiG; thiDE (PSHAa0484): Phosphomethylpyrimidine kinase (EC 2.7.4.7) / Thiamin-phosphate pyrophosphorylase (EC 2.5.1.3); thiF (PSHAa0485): Sulfur carrier protein adenylyltransferase ThiF.

Regulator family: RF00059
Regulog: TPP - Alteromonadales
